Pathway figure: Oxidative Stress, Testicular Inflammatory Pathways, and Male Reproduction
Paper: Oxidative Stress, Testicular Inflammatory Pathways, and Male Reproduction. Sulagna Dutta, et al. Int J Mol Sci. 2021 Sep;22(18):10043. PMC8471715, F2
Candidate Homo sapiens genes, from OCR of the figure and alias matching: MYD88, NRF1, LPO, ESR1

Caption: Cellular pathways connecting inflammation and oxidative stress (OS) in the pathogenesis of male infertility. (A) Pattern recognition receptors (PRRs) in testicular and epididymal cells are activated by inflammatory stimuli. The activated PRRs trigger downstream signalling via the Myeloid differentiation primary response (MYD88) and mitogen-activated protein (MAP) kinases pathways (IRF3); (B) These cascades activate transcription factors such as the nuclear factor kappa light chain enhancer of activated B cells (NF-kB), activator protein 1 (AP-1), and interferon regulatory factor 3 (IRF3); (C) Excess ROS production, on the other hand, can cause oxidation of membrane phospholipids and intracellular proteins, which can activate the PRRs-inflammatory pathway. Furthermore, ROS can activate the transcription factors nuclear respiratory factor (NRF) 1 and 2 via AKT (Protein Kinase B) and estrogen receptor (ESR) 1. These activated transcription factors induce the expression of inflammatory mediators such as tumour necrosis factor α (TNFα), interferons (IFNs), interleukin (IL) 1, nitric oxide (NO), and tumour growth factor (TGF) B3, which cause exaggerated inflammation and can also act as OS stimuli, creating a feedback loop. OS can also initiate apoptotic cascades by assisting the release of cytochrome-c (Cyt-c) from mitochondria.
